Organism: Escherichia coli K-12 MG1655
Source: RegulonDB 14.5
Location: 2769703-2771615, forward strand
Promoter sequences: the transcription start is the capital letter

Genes in order:
1. yfjR (b2634): CP4-57 prophage; putative DNA-binding transcriptional regulator YfjR
2. ypjK (b2635): CP4-57 prophage; uncharacterized protein YpjK
3. yfjS (b2636): CP4-57 prophage; inner membrane lipoprotein YfjS
4. yfjT (b2637): CP4-57 prophage; uncharacterized protein YfjT

Transcription units:
- yfjR, ypjK, yfjS, yfjT. Weak evidence.

Operon: yfjR-ypjK-yfjS-yfjT
